Text mining of the figure suggests these Homo sapiens genes: SHH, VEGFC, EMILIN1

Caption: A simplified schematic of the possible mechanism of lymphangiogenesis in cancer cell metastasis. In this multi-factorial and multi-step process, the VEGF-C/VEGF-D/VEGFR-3 pathway, Shh signaling pathway and extracellular matrix have important roles in tumor-associated lymphatic sprout formation and cancer cell migration.
Paper: Lymphangiogenesis and colorectal cancer. Ciyou Huang, et al. Saudi Med J. 2017 Mar;38(3):237-244. PMC5387898, F2
Pathway figure: Simplified schematic of the possible mechanism of lymphangiogenesis in cancer cell metastasis
